Organisms with evidence: Bixa orellana
Source: MetaCyc

Reactions in order:
1. all-trans-lycopene + 2 oxygen => 2 sulcatone + bixin aldehyde (EC 1.13.12.-)
   enzyme: lycopene cleavage oxygenase [Bixa orellana], encoded by LCD (Q70YP8)
2. bixin aldehyde + 2 H2O + 2 NAD+ => norbixin + 2 NADH + 4 H+ (EC 1.2.1.-)
   enzyme: bixin aldehyde dehydrogenase [Bixa orellana], encoded by BADH (Q70T30)
3. S-adenosyl-L-methionine + norbixin => bixin + S-adenosyl-L-homocysteine (EC 2.1.1.-)
   enzyme: norbixin methyltransferase [Bixa orellana], encoded by nBMT (Q70T29)
4. S-adenosyl-L-methionine + bixin => bixin dimethyl ester + S-adenosyl-L-homocysteine (EC 2.1.1.-)
   enzyme: bixin methyltransferase [Bixa orellana], encoded by nBMT (Q70T29)

Genes (3): LCD, BADH, nBMT

This is the pathway bixin biosynthesis

Identifier: PWY-5305
Synonyms: annatto biosynthesis; norbixin biosynthesis
Pathway class: Apocarotenoid Biosynthesis
Linked pathways: all-trans-lycopene -> superpathway of carotenoid biosynthesis in plants
Expected taxonomic range: Magnoliopsida
Expected taxonomic range: Magnoliopsida
